Schematic model
Glycogen Synthase Kinase 3β Phosphorylates p21WAF1/CIP1 for Proteasomal Degradation after UV Irradiation  . Ji Young Lee, et al. Mol Cell Biol. 2007 Apr;27(8):3187-3198. PMC1899930, F10

Schematic model. UV induces ser-114 phosphorylation of p21 by GSK-3β, which triggers the proteasome-mediated degradation of p21 protein. GSK-3β activity is increased by UV irradiation via the ATR signaling pathway, and it phosphorylates p21 protein at ser-114. After phosphorylation, p21 protein is degraded by the proteasome.

Text mining of the figure suggests these Homo sapiens genes: ATR, ANTXR1, MMAB, SERPINA2, GSK3B, CDKN1A, TCEAL1, NSG1, H3P16, PSMA1, PSMA2, PSMA3, PSMA4, PSMA5, PSMA6, PSMA7, PSMA8, PSMB1, PSMB10, PSMB2, PSMB3, PSMB4, PSMB5, PSMB6, PSMB7, PSMB8, PSMB9, PSMC1, PSMC2, PSMC3, PSMC4, PSMC5, PSMC6, PSMD1, PSMD10, PSMD11, PSMD12, PSMD13, PSMD14, PSMD2, PSMD3, PSMD4, PSMD5, PSMD6, PSMD7, PSMD8, PSMD9, PSME1, PSME2, PSME3, PSMF1, SEM1, USP5
